Errfi1 mouse PMID:29843645
Organism: Mus musculus
Type: Gene Ontology causal activity model

Activities:
1. activity of Errfi1 [PMID 29843645]
   occurs in: uterus [PMID 29843645]
   is causally upstream of or within epithelial cell proliferation [PMID 29843645]
2. activity of Errfi1 [PMID 29843645]
   occurs in: endometrium [PMID 29843645]
   is causally upstream of or within response to progesterone [PMID 29843645]
3. activity of Errfi1 [PMID 29843645]
   occurs in: endometrium [PMID 29843645]
   is causally upstream of or within phosphatidylinositol 3-kinase/protein kinase B signal transduction [PMID 29843645]
4. activity of Errfi1 [PMID 29843645]
   occurs in: uterus [PMID 29843645]
   is causally upstream of or within gene expression [PMID 29843645]
5. activity of Errfi1 [PMID 29843645]
   is causally upstream of or within protein phosphorylation [PMID 29843645]
6. activity of Errfi1 [PMID 29843645]
   is causally upstream of or within regulation of protein binding [PMID 29843645]

Gene products: Errfi1